# C2b-C2b:*-*:C2b+C2c-C2b+C2c; C2c-C2c:*-*:C1a+C2b+C2b-C1a+C2b+C2b
KEGG reaction class RC01640 (atom-type changes at the reaction centre, the different atoms and the matched atoms)

Substrate-product pairs
  beta-Carotene / 9-cis-beta-Carotene
  Neoxanthin / 9'-cis-Neoxanthin
  Violaxanthin / 9-cis-Violaxanthin

Reactions
  Neoxanthin <=> 9'-cis-Neoxanthin (R06949)
  Violaxanthin <=> 9-cis-Violaxanthin (R06950)
  beta-Carotene <=> 9-cis-beta-Carotene (R10282)

Pathways
  Carotenoid biosynthesis (rn00906)
  Metabolic pathways (rn01100)
  Biosynthesis of secondary metabolites (rn01110)

Orthologs
  beta-carotene isomerase [EC:5.2.1.14] (K17911)
